EC 4.99.1.8: heme ligase

Reaction catalysed:
- 2 Fe(III)-heme b = beta-hematin
Other names: hemozoin synthase
Comments:
- This heme detoxifying enzyme is found in Plasmodium parasites and converts toxic heme to crystalline hemozoin.
- These organisms lack the mammalian heme oxygenase for elimination of heme.
Class: Lyases (EC 4.-.-.-) > Other lyases (EC 4.99.-.-) > Other lyases (EC 4.99.1.-)
Rhea reactions: 2 Fe(III)-heme b = beta-hematin (RHEA:53712)

Swiss-Prot proteins (1 in 1 organisms):
- Plasmodium falciparum (isolate 3D7): HDP (Q8IL04)
